Targets of PSK2
Saccharomyces cerevisiae S288C, Saccharomyces Genome Database

Regulator gene: YOL045W, serine/threonine protein kinase PSK2

Activated targets (1):
- UGP1 (YKL035W), UTP glucose-1-phosphate uridylyltransferase
